Pathway figure: MicroRNAs: Important Players in Breast Cancer Angiogenesis and Therapeutic Targets
Paper: MicroRNAs: Important Players in Breast Cancer Angiogenesis and Therapeutic Targets. Bashdar Mahmud Hussen, et al. Front Mol Biosci. 2021;8:764025. PMC8582349, F3
Automatic matches of the figure's words to Homo sapiens gene names (unchecked): RAN, DROSHA, AGO2

Caption: miRNA biogenesis pathway. In the nucleus, RNA polymerase II transcripts miRNA genes to produce primary miRNA transcript (pri-miRNA), then by the microprocessor complex Drosha-DGCR8 cleaved into precursor miRNA (pre-miRNA). After that, Exportin-5 transports the pre-miRNA into the cytoplasm, where it is processed into a miRNA duplex by Dicer and its interaction protein, TRBP. Once the miRNA duplex has been unwinding, it is divided into two single-stranded miRNAs for further processing. Mature miRNA is attached to the RNA-induced silencing complex (RISC) and mediates mRNA degradation or repression of protein translation within the cytoplasm. Mature active miRNAs inter to cell proliferation regulation by controlling the angiogenesis process in the tumor cells.
